Cortodoxone
Mus musculus, Comparative Toxicogenomics Database, MeSH D003350

Effects on cell and tissue processes:
- [Podophyllotoxin affects steroid metabolic process] which results in increased abundance of Cortodoxone, in Heart (PMID 39706312)
